L-alanine degradation via transaminase pathway in Danio rerio (Zebrafish) (Brachydanio rerio)

Class: Amino-acid degradation

Sub-pathway: pyruvate from L-alanine
Step 1 of 1: Alanine aminotransferase 2-like, gene gpt, UniProt Q6NYL5, EC 2.6.1.2
  L-alanine + 2-oxoglutarate = pyruvate + L-glutamate [RHEA:19453]
  Cofactors: pyridoxal 5'-phosphate
  Evidence for the pathway: by similarity
